N(7)-methylguanine-tRNA biosynthesis in Rhodopseudomonas palustris (strain BisA53)

Class: tRNA modification

Member: tRNA (guanine-N(7)-)-methyltransferase, gene trmB (RPE_0200), UniProt Q07V74, EC 2.1.1.33
  guanosine(46) in tRNA + S-adenosyl-L-methionine = N(7)-methylguanosine(46) in tRNA + S-adenosyl-L-homocysteine [RHEA:42708]
  Evidence for the pathway: by sequence model
